Disease: Ethylmalonic encephalopathy
KEGG disease H01249
Category: Inherited metabolic disorder

Ethylmalonic encephalopathy (EE) is an autosomal recessive metabolic disease caused by mutations in the ETHE1 gene. EE is characterized by early onset of neurological degeneration, chronic diarrhea, recurrent petechiae, orthostatic acrocyanosis, and death in the first years of life.

Genes
  ETHE1 (ETHE1 persulfide dioxygenase)

Cross-references
  MeSH: C535737
  OMIM: 602473

References
  Tiranti V et al. Ethylmalonic encephalopathy is caused by mutations in ETHE1, a gene encoding a mitochondrial matrix protein. Am J Hum Genet 74:239-52 (2004) doi:10.1086/381653
  Di Rocco M et al. A case of ethylmalonic encephalopathy with atypical clinical and biochemical presentation. Mol Genet Metab 89:395-7 (2006) doi:10.1016/j.ymgme.2006.05.010
  Yoon HR et al. Therapeutic trial in the first three Asian cases of ethylmalonic encephalopathy: response to riboflavin. J Inherit Metab Dis 24:870-3 (2001) doi:10.1023/A:1013948409790
